imidacloprid (part 2 of 4)
Rattus norvegicus, Comparative Toxicogenomics Database, MeSH C082359

- [azoxystrobin co-treated with 2-chloro-N-(4-chlorobiphenyl-2-yl)nicotinamide co-treated with Chlorpyrifos co-treated with Glyphosate co-treated with imidacloprid co-treated with Thiabendazole] results in decreased methylation of EPB41L3 gene (PMID 33854195)
- [azoxystrobin co-treated with 2-chloro-N-(4-chlorobiphenyl-2-yl)nicotinamide co-treated with Chlorpyrifos co-treated with Glyphosate co-treated with imidacloprid co-treated with Thiabendazole] results in increased expression of EPM2AIP1 mRNA (PMID 33854195)
- [azoxystrobin co-treated with 2-chloro-N-(4-chlorobiphenyl-2-yl)nicotinamide co-treated with Chlorpyrifos co-treated with Glyphosate co-treated with imidacloprid co-treated with Thiabendazole] results in increased expression of ERF mRNA (PMID 33854195)
- [azoxystrobin co-treated with 2-chloro-N-(4-chlorobiphenyl-2-yl)nicotinamide co-treated with Chlorpyrifos co-treated with Glyphosate co-treated with imidacloprid co-treated with Thiabendazole] results in decreased expression of ESD mRNA (PMID 33854195)
- [azoxystrobin co-treated with 2-chloro-N-(4-chlorobiphenyl-2-yl)nicotinamide co-treated with Chlorpyrifos co-treated with Glyphosate co-treated with imidacloprid co-treated with Thiabendazole] results in increased expression of FAM135A mRNA (PMID 33854195)
- [azoxystrobin co-treated with 2-chloro-N-(4-chlorobiphenyl-2-yl)nicotinamide co-treated with Chlorpyrifos co-treated with Glyphosate co-treated with imidacloprid co-treated with Thiabendazole] results in increased methylation of FAM177A1 gene (PMID 33854195)
- [azoxystrobin co-treated with 2-chloro-N-(4-chlorobiphenyl-2-yl)nicotinamide co-treated with Chlorpyrifos co-treated with Glyphosate co-treated with imidacloprid co-treated with Thiabendazole] results in increased expression of FAM204A mRNA (PMID 33854195)
- [azoxystrobin co-treated with 2-chloro-N-(4-chlorobiphenyl-2-yl)nicotinamide co-treated with Chlorpyrifos co-treated with Glyphosate co-treated with imidacloprid co-treated with Thiabendazole] results in increased methylation of FAM53A gene (PMID 33854195)
- [azoxystrobin co-treated with 2-chloro-N-(4-chlorobiphenyl-2-yl)nicotinamide co-treated with Chlorpyrifos co-treated with Glyphosate co-treated with imidacloprid co-treated with Thiabendazole] results in decreased expression of FICD mRNA (PMID 33854195)
- [azoxystrobin co-treated with 2-chloro-N-(4-chlorobiphenyl-2-yl)nicotinamide co-treated with Chlorpyrifos co-treated with Glyphosate co-treated with imidacloprid co-treated with Thiabendazole] results in decreased expression of FKBP4 mRNA (PMID 33854195)
- [azoxystrobin co-treated with 2-chloro-N-(4-chlorobiphenyl-2-yl)nicotinamide co-treated with Chlorpyrifos co-treated with Glyphosate co-treated with imidacloprid co-treated with Thiabendazole] results in decreased methylation of FKBP5 gene (PMID 33854195)
- [azoxystrobin co-treated with 2-chloro-N-(4-chlorobiphenyl-2-yl)nicotinamide co-treated with Chlorpyrifos co-treated with Glyphosate co-treated with imidacloprid co-treated with Thiabendazole] results in increased expression of FMN1 mRNA (PMID 33854195)
- [azoxystrobin co-treated with 2-chloro-N-(4-chlorobiphenyl-2-yl)nicotinamide co-treated with Chlorpyrifos co-treated with Glyphosate co-treated with imidacloprid co-treated with Thiabendazole] results in increased expression of FRMD4B mRNA (PMID 33854195)
- Thymol inhibits the reaction [imidacloprid results in increased expression of FSHB protein] (PMID 34171690)
- [azoxystrobin co-treated with 2-chloro-N-(4-chlorobiphenyl-2-yl)nicotinamide co-treated with Chlorpyrifos co-treated with Glyphosate co-treated with imidacloprid co-treated with Thiabendazole] results in increased expression of FZD6 mRNA (PMID 33854195)
- [azoxystrobin co-treated with 2-chloro-N-(4-chlorobiphenyl-2-yl)nicotinamide co-treated with Chlorpyrifos co-treated with Glyphosate co-treated with imidacloprid co-treated with Thiabendazole] results in increased expression of GADD45G mRNA (PMID 33854195)
- [azoxystrobin co-treated with 2-chloro-N-(4-chlorobiphenyl-2-yl)nicotinamide co-treated with Chlorpyrifos co-treated with Glyphosate co-treated with imidacloprid co-treated with Thiabendazole] results in decreased expression of GATD3A mRNA (PMID 33854195)
- [azoxystrobin co-treated with 2-chloro-N-(4-chlorobiphenyl-2-yl)nicotinamide co-treated with Chlorpyrifos co-treated with Glyphosate co-treated with imidacloprid co-treated with Thiabendazole] results in increased expression of GDF15 mRNA (PMID 33854195)
- [azoxystrobin co-treated with 2-chloro-N-(4-chlorobiphenyl-2-yl)nicotinamide co-treated with Chlorpyrifos co-treated with Glyphosate co-treated with imidacloprid co-treated with Thiabendazole] results in increased expression of GIN1 mRNA (PMID 33854195)
- [azoxystrobin co-treated with 2-chloro-N-(4-chlorobiphenyl-2-yl)nicotinamide co-treated with Chlorpyrifos co-treated with Glyphosate co-treated with imidacloprid co-treated with Thiabendazole] results in increased expression of GIT2 mRNA (PMID 33854195)
- [azoxystrobin co-treated with 2-chloro-N-(4-chlorobiphenyl-2-yl)nicotinamide co-treated with Chlorpyrifos co-treated with Glyphosate co-treated with imidacloprid co-treated with Thiabendazole] results in decreased expression of GLB1 mRNA (PMID 33854195)
- [azoxystrobin co-treated with 2-chloro-N-(4-chlorobiphenyl-2-yl)nicotinamide co-treated with Chlorpyrifos co-treated with Glyphosate co-treated with imidacloprid co-treated with Thiabendazole] results in increased expression of GNPDA2 mRNA (PMID 33854195)
- [azoxystrobin co-treated with 2-chloro-N-(4-chlorobiphenyl-2-yl)nicotinamide co-treated with Chlorpyrifos co-treated with Glyphosate co-treated with imidacloprid co-treated with Thiabendazole] results in increased expression of GPRASP3 mRNA (PMID 33854195)
- [imidacloprid co-treated with sodium arsenate] results in increased activity of GPT protein (PMID 30033815)
- [azoxystrobin co-treated with 2-chloro-N-(4-chlorobiphenyl-2-yl)nicotinamide co-treated with Chlorpyrifos co-treated with Glyphosate co-treated with imidacloprid co-treated with Thiabendazole] results in increased expression of GRAMD1A mRNA (PMID 33854195)
- [azoxystrobin co-treated with 2-chloro-N-(4-chlorobiphenyl-2-yl)nicotinamide co-treated with Chlorpyrifos co-treated with Glyphosate co-treated with imidacloprid co-treated with Thiabendazole] results in decreased methylation of GRIA1 gene (PMID 33854195)
- [azoxystrobin co-treated with 2-chloro-N-(4-chlorobiphenyl-2-yl)nicotinamide co-treated with Chlorpyrifos co-treated with Glyphosate co-treated with imidacloprid co-treated with Thiabendazole] results in decreased expression of GRINA mRNA (PMID 33854195)
- [azoxystrobin co-treated with 2-chloro-N-(4-chlorobiphenyl-2-yl)nicotinamide co-treated with Chlorpyrifos co-treated with Glyphosate co-treated with imidacloprid co-treated with Thiabendazole] results in decreased methylation of GSDMA gene (PMID 33854195)
- imidacloprid promotes the reaction [sodium arsenate results in decreased activity of GSR protein] (PMID 30033815, 30456172)
- sodium arsenate promotes the reaction [imidacloprid results in decreased activity of GSR protein] (PMID 30033815, 30456172)
- [azoxystrobin co-treated with 2-chloro-N-(4-chlorobiphenyl-2-yl)nicotinamide co-treated with Chlorpyrifos co-treated with Glyphosate co-treated with imidacloprid co-treated with Thiabendazole] results in decreased expression of GSTK1 mRNA (PMID 33854195)
- [azoxystrobin co-treated with 2-chloro-N-(4-chlorobiphenyl-2-yl)nicotinamide co-treated with Chlorpyrifos co-treated with Glyphosate co-treated with imidacloprid co-treated with Thiabendazole] results in decreased methylation of HAPSTR2 gene (PMID 33854195)
- [azoxystrobin co-treated with 2-chloro-N-(4-chlorobiphenyl-2-yl)nicotinamide co-treated with Chlorpyrifos co-treated with Glyphosate co-treated with imidacloprid co-treated with Thiabendazole] results in decreased expression of HARS1 mRNA (PMID 33854195)
- [azoxystrobin co-treated with 2-chloro-N-(4-chlorobiphenyl-2-yl)nicotinamide co-treated with Chlorpyrifos co-treated with Glyphosate co-treated with imidacloprid co-treated with Thiabendazole] results in decreased expression of HEBP1 mRNA (PMID 33854195)
- [azoxystrobin co-treated with 2-chloro-N-(4-chlorobiphenyl-2-yl)nicotinamide co-treated with Chlorpyrifos co-treated with Glyphosate co-treated with imidacloprid co-treated with Thiabendazole] results in increased expression of HES1 mRNA (PMID 33854195)
- [azoxystrobin co-treated with 2-chloro-N-(4-chlorobiphenyl-2-yl)nicotinamide co-treated with Chlorpyrifos co-treated with Glyphosate co-treated with imidacloprid co-treated with Thiabendazole] results in decreased expression of HS3ST3B1 mRNA (PMID 33854195)
- [azoxystrobin co-treated with 2-chloro-N-(4-chlorobiphenyl-2-yl)nicotinamide co-treated with Chlorpyrifos co-treated with Glyphosate co-treated with imidacloprid co-treated with Thiabendazole] results in decreased expression of HSD11B2 mRNA (PMID 33854195)
- [azoxystrobin co-treated with 2-chloro-N-(4-chlorobiphenyl-2-yl)nicotinamide co-treated with Chlorpyrifos co-treated with Glyphosate co-treated with imidacloprid co-treated with Thiabendazole] results in decreased expression of HSD17B10 mRNA (PMID 33854195)
- [azoxystrobin co-treated with 2-chloro-N-(4-chlorobiphenyl-2-yl)nicotinamide co-treated with Chlorpyrifos co-treated with Glyphosate co-treated with imidacloprid co-treated with Thiabendazole] results in increased expression of HSD17B2 mRNA (PMID 33854195)
- Thymol inhibits the reaction [imidacloprid results in decreased expression of HSD17B3 mRNA] (PMID 34171690)
- [azoxystrobin co-treated with 2-chloro-N-(4-chlorobiphenyl-2-yl)nicotinamide co-treated with Chlorpyrifos co-treated with Glyphosate co-treated with imidacloprid co-treated with Thiabendazole] results in decreased expression of HSPA1B mRNA (PMID 33854195)
- [azoxystrobin co-treated with 2-chloro-N-(4-chlorobiphenyl-2-yl)nicotinamide co-treated with Chlorpyrifos co-treated with Glyphosate co-treated with imidacloprid co-treated with Thiabendazole] results in decreased expression of HSPBP1 mRNA (PMID 33854195)
- [azoxystrobin co-treated with 2-chloro-N-(4-chlorobiphenyl-2-yl)nicotinamide co-treated with Chlorpyrifos co-treated with Glyphosate co-treated with imidacloprid co-treated with Thiabendazole] results in increased expression of IER3 mRNA (PMID 33854195)
- [azoxystrobin co-treated with 2-chloro-N-(4-chlorobiphenyl-2-yl)nicotinamide co-treated with Chlorpyrifos co-treated with Glyphosate co-treated with imidacloprid co-treated with Thiabendazole] results in increased methylation of IFNA12L gene (PMID 33854195)
- [azoxystrobin co-treated with 2-chloro-N-(4-chlorobiphenyl-2-yl)nicotinamide co-treated with Chlorpyrifos co-treated with Glyphosate co-treated with imidacloprid co-treated with Thiabendazole] results in decreased expression of IGFBP1 mRNA (PMID 33854195)
- [azoxystrobin co-treated with 2-chloro-N-(4-chlorobiphenyl-2-yl)nicotinamide co-treated with Chlorpyrifos co-treated with Glyphosate co-treated with imidacloprid co-treated with Thiabendazole] results in increased methylation of IGKV2-112L2 gene (PMID 33854195)
- Plant Extracts inhibits the reaction [imidacloprid results in decreased expression of IL10 mRNA] (PMID 35398170)
- Plant Extracts inhibits the reaction [imidacloprid results in increased expression of IL1B mRNA] (PMID 35398170)
- Plant Extracts inhibits the reaction [imidacloprid results in increased expression of IL6 mRNA] (PMID 35398170)
- [azoxystrobin co-treated with 2-chloro-N-(4-chlorobiphenyl-2-yl)nicotinamide co-treated with Chlorpyrifos co-treated with Glyphosate co-treated with imidacloprid co-treated with Thiabendazole] results in increased expression of INPP5F mRNA (PMID 33854195)
- [azoxystrobin co-treated with 2-chloro-N-(4-chlorobiphenyl-2-yl)nicotinamide co-treated with Chlorpyrifos co-treated with Glyphosate co-treated with imidacloprid co-treated with Thiabendazole] results in increased expression of IQCB1 mRNA (PMID 33854195)
- [azoxystrobin co-treated with 2-chloro-N-(4-chlorobiphenyl-2-yl)nicotinamide co-treated with Chlorpyrifos co-treated with Glyphosate co-treated with imidacloprid co-treated with Thiabendazole] results in decreased expression of IRF2BP2 mRNA (PMID 33854195)
- [azoxystrobin co-treated with 2-chloro-N-(4-chlorobiphenyl-2-yl)nicotinamide co-treated with Chlorpyrifos co-treated with Glyphosate co-treated with imidacloprid co-treated with Thiabendazole] results in decreased expression of ITPRIP mRNA (PMID 33854195)
- [azoxystrobin co-treated with 2-chloro-N-(4-chlorobiphenyl-2-yl)nicotinamide co-treated with Chlorpyrifos co-treated with Glyphosate co-treated with imidacloprid co-treated with Thiabendazole] results in increased expression of JUNB mRNA (PMID 33854195)
- [azoxystrobin co-treated with 2-chloro-N-(4-chlorobiphenyl-2-yl)nicotinamide co-treated with Chlorpyrifos co-treated with Glyphosate co-treated with imidacloprid co-treated with Thiabendazole] results in increased methylation of KATNIP gene (PMID 33854195)
- [azoxystrobin co-treated with 2-chloro-N-(4-chlorobiphenyl-2-yl)nicotinamide co-treated with Chlorpyrifos co-treated with Glyphosate co-treated with imidacloprid co-treated with Thiabendazole] results in increased expression of KHDC4 mRNA (PMID 33854195)
- [azoxystrobin co-treated with 2-chloro-N-(4-chlorobiphenyl-2-yl)nicotinamide co-treated with Chlorpyrifos co-treated with Glyphosate co-treated with imidacloprid co-treated with Thiabendazole] results in increased expression of KLF10 mRNA (PMID 33854195)
- [azoxystrobin co-treated with 2-chloro-N-(4-chlorobiphenyl-2-yl)nicotinamide co-treated with Chlorpyrifos co-treated with Glyphosate co-treated with imidacloprid co-treated with Thiabendazole] results in decreased expression of KLF2 mRNA (PMID 33854195)
- [azoxystrobin co-treated with 2-chloro-N-(4-chlorobiphenyl-2-yl)nicotinamide co-treated with Chlorpyrifos co-treated with Glyphosate co-treated with imidacloprid co-treated with Thiabendazole] results in increased methylation of KLHL10 gene (PMID 33854195)
- [azoxystrobin co-treated with 2-chloro-N-(4-chlorobiphenyl-2-yl)nicotinamide co-treated with Chlorpyrifos co-treated with Glyphosate co-treated with imidacloprid co-treated with Thiabendazole] results in decreased expression of LGALSL mRNA (PMID 33854195)
- Thymol inhibits the reaction [imidacloprid results in increased expression of LHB protein] (PMID 34171690)
- [azoxystrobin co-treated with 2-chloro-N-(4-chlorobiphenyl-2-yl)nicotinamide co-treated with Chlorpyrifos co-treated with Glyphosate co-treated with imidacloprid co-treated with Thiabendazole] results in decreased methylation of LHX2 gene (PMID 33854195)
- [azoxystrobin co-treated with 2-chloro-N-(4-chlorobiphenyl-2-yl)nicotinamide co-treated with Chlorpyrifos co-treated with Glyphosate co-treated with imidacloprid co-treated with Thiabendazole] results in increased expression of LILRB3 mRNA (PMID 33854195)
- [azoxystrobin co-treated with 2-chloro-N-(4-chlorobiphenyl-2-yl)nicotinamide co-treated with Chlorpyrifos co-treated with Glyphosate co-treated with imidacloprid co-treated with Thiabendazole] results in decreased expression of LITAF mRNA (PMID 33854195)
- [azoxystrobin co-treated with 2-chloro-N-(4-chlorobiphenyl-2-yl)nicotinamide co-treated with Chlorpyrifos co-treated with Glyphosate co-treated with imidacloprid co-treated with Thiabendazole] results in decreased expression of LNX2 mRNA (PMID 33854195)
- [azoxystrobin co-treated with 2-chloro-N-(4-chlorobiphenyl-2-yl)nicotinamide co-treated with Chlorpyrifos co-treated with Glyphosate co-treated with imidacloprid co-treated with Thiabendazole] results in increased methylation of LOXL3 gene (PMID 33854195)
- [azoxystrobin co-treated with 2-chloro-N-(4-chlorobiphenyl-2-yl)nicotinamide co-treated with Chlorpyrifos co-treated with Glyphosate co-treated with imidacloprid co-treated with Thiabendazole] results in increased methylation of LPCAT1 gene (PMID 33854195)
- [azoxystrobin co-treated with 2-chloro-N-(4-chlorobiphenyl-2-yl)nicotinamide co-treated with Chlorpyrifos co-treated with Glyphosate co-treated with imidacloprid co-treated with Thiabendazole] results in increased methylation of LPGAT1 gene (PMID 33854195)
- [azoxystrobin co-treated with 2-chloro-N-(4-chlorobiphenyl-2-yl)nicotinamide co-treated with Chlorpyrifos co-treated with Glyphosate co-treated with imidacloprid co-treated with Thiabendazole] results in increased expression of LPIN3 mRNA (PMID 33854195)
- [azoxystrobin co-treated with 2-chloro-N-(4-chlorobiphenyl-2-yl)nicotinamide co-treated with Chlorpyrifos co-treated with Glyphosate co-treated with imidacloprid co-treated with Thiabendazole] results in decreased expression of LTA4H mRNA (PMID 33854195)
- [azoxystrobin co-treated with 2-chloro-N-(4-chlorobiphenyl-2-yl)nicotinamide co-treated with Chlorpyrifos co-treated with Glyphosate co-treated with imidacloprid co-treated with Thiabendazole] results in increased methylation of LURAP1L gene (PMID 33854195)
- Plant Extracts inhibits the reaction [imidacloprid results in decreased activity of LYZ protein] (PMID 35398170)
- [azoxystrobin co-treated with 2-chloro-N-(4-chlorobiphenyl-2-yl)nicotinamide co-treated with Chlorpyrifos co-treated with Glyphosate co-treated with imidacloprid co-treated with Thiabendazole] results in decreased expression of MAPKAPK2 mRNA (PMID 33854195)
- [azoxystrobin co-treated with 2-chloro-N-(4-chlorobiphenyl-2-yl)nicotinamide co-treated with Chlorpyrifos co-treated with Glyphosate co-treated with imidacloprid co-treated with Thiabendazole] results in increased expression of MARF1 mRNA (PMID 33854195)
- [azoxystrobin co-treated with 2-chloro-N-(4-chlorobiphenyl-2-yl)nicotinamide co-treated with Chlorpyrifos co-treated with Glyphosate co-treated with imidacloprid co-treated with Thiabendazole] results in increased expression of MED12L mRNA (PMID 33854195)
- [azoxystrobin co-treated with 2-chloro-N-(4-chlorobiphenyl-2-yl)nicotinamide co-treated with Chlorpyrifos co-treated with Glyphosate co-treated with imidacloprid co-treated with Thiabendazole] results in increased expression of METTL14 mRNA (PMID 33854195)
- [azoxystrobin co-treated with 2-chloro-N-(4-chlorobiphenyl-2-yl)nicotinamide co-treated with Chlorpyrifos co-treated with Glyphosate co-treated with imidacloprid co-treated with Thiabendazole] results in increased methylation of MFAP5 gene (PMID 33854195)
- [azoxystrobin co-treated with 2-chloro-N-(4-chlorobiphenyl-2-yl)nicotinamide co-treated with Chlorpyrifos co-treated with Glyphosate co-treated with imidacloprid co-treated with Thiabendazole] results in decreased expression of MIF mRNA (PMID 33854195)
- [azoxystrobin co-treated with 2-chloro-N-(4-chlorobiphenyl-2-yl)nicotinamide co-treated with Chlorpyrifos co-treated with Glyphosate co-treated with imidacloprid co-treated with Thiabendazole] results in decreased expression of MIR122 mRNA (PMID 34626815)
- [azoxystrobin co-treated with 2-chloro-N-(4-chlorobiphenyl-2-yl)nicotinamide co-treated with Chlorpyrifos co-treated with Glyphosate co-treated with imidacloprid co-treated with Thiabendazole] results in decreased expression of MIR130A mRNA (PMID 34626815)
- [azoxystrobin co-treated with 2-chloro-N-(4-chlorobiphenyl-2-yl)nicotinamide co-treated with Chlorpyrifos co-treated with Glyphosate co-treated with imidacloprid co-treated with Thiabendazole] results in increased expression of MIR146A mRNA (PMID 34626815)
- [azoxystrobin co-treated with 2-chloro-N-(4-chlorobiphenyl-2-yl)nicotinamide co-treated with Chlorpyrifos co-treated with Glyphosate co-treated with imidacloprid co-treated with Thiabendazole] results in decreased expression of MIR193 mRNA (PMID 34626815)
- [azoxystrobin co-treated with 2-chloro-N-(4-chlorobiphenyl-2-yl)nicotinamide co-treated with Chlorpyrifos co-treated with Glyphosate co-treated with imidacloprid co-treated with Thiabendazole] results in decreased expression of MIR22 mRNA (PMID 34626815)
- [azoxystrobin co-treated with 2-chloro-N-(4-chlorobiphenyl-2-yl)nicotinamide co-treated with Chlorpyrifos co-treated with Glyphosate co-treated with imidacloprid co-treated with Thiabendazole] results in decreased expression of MIR32 mRNA (PMID 34626815)
- [azoxystrobin co-treated with 2-chloro-N-(4-chlorobiphenyl-2-yl)nicotinamide co-treated with Chlorpyrifos co-treated with Glyphosate co-treated with imidacloprid co-treated with Thiabendazole] results in decreased expression of MIR33 mRNA (PMID 34626815)
- [azoxystrobin co-treated with 2-chloro-N-(4-chlorobiphenyl-2-yl)nicotinamide co-treated with Chlorpyrifos co-treated with Glyphosate co-treated with imidacloprid co-treated with Thiabendazole] results in increased expression of MIR486 mRNA (PMID 34626815)
- [azoxystrobin co-treated with 2-chloro-N-(4-chlorobiphenyl-2-yl)nicotinamide co-treated with Chlorpyrifos co-treated with Glyphosate co-treated with imidacloprid co-treated with Thiabendazole] results in decreased expression of MLYCD mRNA (PMID 33854195)
- [azoxystrobin co-treated with 2-chloro-N-(4-chlorobiphenyl-2-yl)nicotinamide co-treated with Chlorpyrifos co-treated with Glyphosate co-treated with imidacloprid co-treated with Thiabendazole] results in decreased expression of MOCS2 mRNA (PMID 33854195)
- [azoxystrobin co-treated with 2-chloro-N-(4-chlorobiphenyl-2-yl)nicotinamide co-treated with Chlorpyrifos co-treated with Glyphosate co-treated with imidacloprid co-treated with Thiabendazole] results in increased expression of MORC3 mRNA (PMID 33854195)
- [azoxystrobin co-treated with 2-chloro-N-(4-chlorobiphenyl-2-yl)nicotinamide co-treated with Chlorpyrifos co-treated with Glyphosate co-treated with imidacloprid co-treated with Thiabendazole] results in increased expression of MRGBP mRNA (PMID 33854195)
- [azoxystrobin co-treated with 2-chloro-N-(4-chlorobiphenyl-2-yl)nicotinamide co-treated with Chlorpyrifos co-treated with Glyphosate co-treated with imidacloprid co-treated with Thiabendazole] results in increased expression of MRNIP mRNA (PMID 33854195)
- [azoxystrobin co-treated with 2-chloro-N-(4-chlorobiphenyl-2-yl)nicotinamide co-treated with Chlorpyrifos co-treated with Glyphosate co-treated with imidacloprid co-treated with Thiabendazole] results in decreased expression of MRPL44 mRNA (PMID 33854195)
- [azoxystrobin co-treated with 2-chloro-N-(4-chlorobiphenyl-2-yl)nicotinamide co-treated with Chlorpyrifos co-treated with Glyphosate co-treated with imidacloprid co-treated with Thiabendazole] results in decreased expression of MRPS18B mRNA (PMID 33854195)
- [azoxystrobin co-treated with 2-chloro-N-(4-chlorobiphenyl-2-yl)nicotinamide co-treated with Chlorpyrifos co-treated with Glyphosate co-treated with imidacloprid co-treated with Thiabendazole] results in decreased expression of MTARC1 mRNA (PMID 33854195)
- [azoxystrobin co-treated with 2-chloro-N-(4-chlorobiphenyl-2-yl)nicotinamide co-treated with Chlorpyrifos co-treated with Glyphosate co-treated with imidacloprid co-treated with Thiabendazole] results in decreased expression of MYO10 mRNA (PMID 33854195)
- [azoxystrobin co-treated with 2-chloro-N-(4-chlorobiphenyl-2-yl)nicotinamide co-treated with Chlorpyrifos co-treated with Glyphosate co-treated with imidacloprid co-treated with Thiabendazole] results in increased expression of N4BP2L2 mRNA (PMID 33854195)
- [azoxystrobin co-treated with 2-chloro-N-(4-chlorobiphenyl-2-yl)nicotinamide co-treated with Chlorpyrifos co-treated with Glyphosate co-treated with imidacloprid co-treated with Thiabendazole] results in increased expression of NAE1 mRNA (PMID 33854195)
- [azoxystrobin co-treated with 2-chloro-N-(4-chlorobiphenyl-2-yl)nicotinamide co-treated with Chlorpyrifos co-treated with Glyphosate co-treated with imidacloprid co-treated with Thiabendazole] results in increased methylation of NDUFB11 gene (PMID 33854195)
- [azoxystrobin co-treated with 2-chloro-N-(4-chlorobiphenyl-2-yl)nicotinamide co-treated with Chlorpyrifos co-treated with Glyphosate co-treated with imidacloprid co-treated with Thiabendazole] results in increased expression of NFE2 mRNA (PMID 33854195)
- [azoxystrobin co-treated with 2-chloro-N-(4-chlorobiphenyl-2-yl)nicotinamide co-treated with Chlorpyrifos co-treated with Glyphosate co-treated with imidacloprid co-treated with Thiabendazole] results in decreased expression of NFIL3 mRNA (PMID 33854195)
- [azoxystrobin co-treated with 2-chloro-N-(4-chlorobiphenyl-2-yl)nicotinamide co-treated with Chlorpyrifos co-treated with Glyphosate co-treated with imidacloprid co-treated with Thiabendazole] results in increased expression of NR0B2 mRNA (PMID 33854195)
- [azoxystrobin co-treated with 2-chloro-N-(4-chlorobiphenyl-2-yl)nicotinamide co-treated with Chlorpyrifos co-treated with Glyphosate co-treated with imidacloprid co-treated with Thiabendazole] results in increased expression of NR1D1 mRNA (PMID 33854195)
- [azoxystrobin co-treated with 2-chloro-N-(4-chlorobiphenyl-2-yl)nicotinamide co-treated with Chlorpyrifos co-treated with Glyphosate co-treated with imidacloprid co-treated with Thiabendazole] results in increased expression of NR1D2 mRNA (PMID 33854195)
- [azoxystrobin co-treated with 2-chloro-N-(4-chlorobiphenyl-2-yl)nicotinamide co-treated with Chlorpyrifos co-treated with Glyphosate co-treated with imidacloprid co-treated with Thiabendazole] results in decreased expression of NUCKS1 mRNA (PMID 33854195)
- [azoxystrobin co-treated with 2-chloro-N-(4-chlorobiphenyl-2-yl)nicotinamide co-treated with Chlorpyrifos co-treated with Glyphosate co-treated with imidacloprid co-treated with Thiabendazole] results in increased methylation of OLR943 gene (PMID 33854195)
- [azoxystrobin co-treated with 2-chloro-N-(4-chlorobiphenyl-2-yl)nicotinamide co-treated with Chlorpyrifos co-treated with Glyphosate co-treated with imidacloprid co-treated with Thiabendazole] results in decreased expression of OPLAH mRNA (PMID 33854195)
